Fzd9 (MGI:MGI:1313278)
GO-CAM causal activity model. Organism: Mus musculus.

Annotated activities:
- Fzd9 acts causally upstream of or within B cell differentiation (occurs in bone marrow) [PMID 15572594]
- Fzd9 acts causally upstream of or within learning or memory [PMID 15930120]
- Fzd9 acts causally upstream of or within neuroblast proliferation (occurs in cerebral cortex; acts on population of neuroblast (sensu Vertebrata)) [PMID 15930120]
- Fzd9 acts causally upstream of or within neuroblast proliferation (occurs in dentate gyrus; acts on population of neuroblast (sensu Vertebrata)) [PMID 15930120]
Other statements:
- Fzd9 (located in filopodium membrane) [PMID 10198163]
- Fzd9 (located in perinuclear region of cytoplasm) [PMID 10198163]
- Fzd9 (located in plasma membrane) [PMID 10198163]